Misoprostol
Rattus norvegicus, Comparative Toxicogenomics Database, MeSH D016595

Misoprostol results in decreased activity of protein:
- Gast (PMID 2459756)

Misoprostol results in increased expression of protein:
- Ptgs2 (PMID 12428691)

Interactions in context:
- Misoprostol inhibits the reaction [ADCYAP1 protein results in increased secretion of Histamine] (PMID 11164953)
- Misoprostol inhibits the reaction [1-Methyl-4-phenylpyridinium results in increased expression of BAX protein] (PMID 18602972)
- Misoprostol inhibits the reaction [1-Methyl-4-phenylpyridinium results in increased activity of CASP3 protein] (PMID 18602972)
- Misoprostol inhibits the reaction [Cisplatin results in decreased expression of CAT protein] (PMID 21458517)
- Misoprostol inhibits the reaction [(4-(m-Chlorophenylcarbamoyloxy)-2-butynyl)trimethylammonium Chloride binds to and results in increased activity of CHRM1 protein] (PMID 2459756)
- Misoprostol inhibits the reaction [GAST protein results in increased secretion of Histamine] (PMID 11164953)
- 4-(5-(4-chlorophenyl)-3-(trifluoromethyl)-1H-pyrazol-1-yl)benzenesulfonamide inhibits the reaction [Misoprostol results in increased expression of PTGS2 protein] (PMID 12428691)
- Indomethacin inhibits the reaction [Misoprostol results in increased expression of PTGS2 protein] (PMID 12428691)
- Misoprostol promotes the reaction [Kallidin results in increased secretion of TAC1 protein] (PMID 16039053)

Effects on cell and tissue processes:
- Misoprostol inhibits the reaction [1-Methyl-4-phenylpyridinium results in increased cell death], in PC12 Cells (PMID 18602972)
- Misoprostol results in increased glomerular filtration, in Kidney (PMID 1474766)
- Misoprostol inhibits the reaction [GAST protein results in increased histamine secretion mediated by immunoglobulin], in Stomach (PMID 2459756)
- Misoprostol results in decreased histamine secretion mediated by immunoglobulin, in Stomach (PMID 2459756)
- Misoprostol inhibits the reaction [1-Methyl-4-phenylpyridinium results in decreased regulation of mitochondrial membrane potential], in PC12 Cells (PMID 18602972)
- Misoprostol inhibits the reaction [1-Methyl-4-phenylpyridinium results in increased response to oxidative stress], in PC12 Cells (PMID 18602972)
